SynGO synapse annotation of Gphn
Organism: Rattus norvegicus
Type: Gene Ontology causal activity model
Rationale: Gephyrin is essential for the postsynaptic localization of glycine receptors (GlyR). Antisense knock-down of Gephyrin expression suppresses clustering of GlyR. 29/3/2017 Pim - The experiment shows GlyR clusters at the membrane as opposed to intracellular GlyR hotspots. The membrane GlyR clusters are inferred to reflect GlycR clusters in the postsynaptic membrane. - The GlyR hotspots are presumed to be synaptic receptors by the authors and a er opposed to GPHN which is a marker for a postsynaptic specialization (see feedback thread).. Experimental description: ... sections of primary neurons from embryonic rat spinal cord... p. 746
Gene products: Gphn

Annotated activities:
1. activity of Gphn [RNAi, cell-based assay, confocal microscopy: PMID 8264797]
   part of: neurotransmitter receptor localization to postsynaptic specialization membrane (occurs in glycinergic synapse (part of spinal cord)) [PMID 8264797]